Pathway figure: WW45 inhibits breast cancer cell proliferation by the Hedgehog signaling pathway
Paper: WW45 inhibits breast cancer cell proliferation by the Hedgehog signaling pathway. Anwen Xiong, et al. Am J Transl Res. 2021;13(4):2617-2625. PMC8129319, F5
Automatic matches of the figure's words to Homo sapiens gene names (unchecked): SMO, SHH, GLI1, HHIP

Caption: Hypothetical model depicting interaction between WW45 with hedgehog-Gli1 signaling pathway. A. Schematic illustration of WW45 and Gli1 proteins. WW45 contains two WW domains and a short dehydrogenase domain (SDR). Gli1 composed of a combination of two PPxYs and a phospho-serine/proline motif in C-terminal region. B. WW45 interacts with transcription factors Gli1 and inhibits its translocation to the nucleus, hence suppressing its transactivation activity.
